ADP-ribose 1'',2''-phosphate (cpd21093) in ModelSEED biochemistry

formula C15H19N5O16P3, charge -3, mass 621.0; SMILES Nc1ncnc2c1ncn2[C@@H]1O[C@H](COP(=O)([O-])OP(=O)([O-])OC[C@H]2O[C@@H]3OP(=O)([O-])O[C@@H]3[C@@H]2O)[C@@H](O)[C@H]1O; InChIKey NPSPRYXPOGPCPM-KEOHHSTQSA-K

Synonyms: 5'-O-{[({[(3aR,5R,6R,6aR)-6-hydroxy-2,2-dioxidotetrahydrofuro[2,3-d][1,3,2]dioxaphosphol-5-yl]methoxy}phosphinato)oxy]phosphinato}adenosine; ADP ribose 1'',2''-cyclic phosphate; ADP ribose 1'',2''-phosphate; ADP ribose 1''-2''-cyclic phosphate; ADP-D-ribose 1'',2''-cyclic phosphate; ADP-alpha-D-ribose 1'',2''-cyclic phosphate; ADP-ribose 1",2"-cyclic phosphate; Appr>p

KEGG C19851; MetaCyc CPD-9007; ChEBI 76596

Formed in:
- NAD + 2-phospho-ligated-tRNA <=> H2O + Nicotinamide + ADP-ribose 1'',2''-phosphate + tRNAs (rxn17673, EC 2.7.1.160)
- ADP-ribose 1'',2''-phosphate [outside] <=> ADP-ribose 1'',2''-phosphate [inside] (rxn29899)
- NAD + 2-phospho-ligated-tRNA <=> Nicotinamide + ADP-ribose 1'',2''-phosphate + CPD0-2350 (rxn45091, EC 2.7.1.160)
- NAD + 2-phospho-ligated-tRNA <=> Nicotinamide + ADP-ribose 1'',2''-phosphate + mature-tRNA (rxn49536)
Consumed in:
- H2O + ADP-ribose 1'',2''-phosphate => H+ + ADP ribose 1''-phosphate (rxn22364, EC 3.1.4.-)